Relations of Homo sapiens SLC17A3 in Comparative Toxicogenomics Database, through Pathway Commons
Gene-to-gene relations here were derived automatically, often by joining two papers through a shared chemical. They need not mean that one gene acts on the other.

SLC17A3 is affected by CGP 52608 [PMID 28238834]; benzo[a]pyrene [PMID 27901495]; bisphenol A [PMID 31601247]; cadmium atom [PMID 21120746]; cyclosporin A [PMID 20106945, 27989131]; perfluorononanoic acid [PMID 32588087]; phenobarbital [PMID 19159669]; propanal [PMID 26079696]; silicon dioxide [PMID 25895662]; titanium dioxide [PMID 34973136].
SLC17A3 is in a complex with RORA.